Pathway figure: Mechanisms controlling pancreatic islet cell function in insulin secretion
Paper: Mechanisms controlling pancreatic islet cell function in insulin secretion. Jonathan E. Campbell, et al. Nat Rev Mol Cell Biol. ;22(2):142-158. PMC8115730, F2
Automatic matches of the figure's words to Homo sapiens gene names (unchecked): ACLY, PC, GSR, CIC, IDH1, SENP1, IDH2

Caption: In the post-prandial state, increased anaplerotic metabolism of pyruvate and other fuels leads to the accumulation of tricarboxylic acid (TCA) cycle intermediates, which leave the mitochondria to engage in cytosolic reactions that create signals for the amplifying/second phase of glucose-stimulated insulin secretion (GSIS). This includes (1) the pyruvate–malate cycle (highlighted by the brown circle and involving malic enzyme (ME) and the malate carrier (MC)), (2) the pyruvate–citrate cycle (highlighted by the light blue circle and involving ATP citrate lyase (ACLY), malate dehydrogenase (MDH), the citrate/isocitrate carrier (CIC) and ME), and (3) the pyruvate–isocitrate cycle (highlighted by the green circle and involving the cytosolic NADP-linked isoform of isocitrate dehydrogenase (IDH1), the mitochondrial NADPH-linked isoform of isocitrate dehydrogenase (IDH2) and CIC). Note that the pyruvate–isocitrate pathway is a full cycle that includes reductive TCA flux, involving the carboxylation of α-ketoglutarate (αKG) to isocitrate in the mitochondria by IDH2. In β-cells, this reductive TCA cycle flux ensures that αKG generated by IDH1 is used to regenerate citrate and isocitrate to sustain IDH1 activity. NADPH produced by IDH1 in the cytosol connects to insulin granule exocytosis via glutathione reductase (GSR) to produce reduced glutathione (GSH), leading to the activation of glutaredoxin (GRX1), which mediates the reduction (S2 to SH2 isoform transition) and activation of sentrin/SUMO-specific protease 1 (SENP1). SENP1 then acts as a deSUMOylase that removes SUMO peptides from secretory granule-trafficking proteins to enhance exocytosis. The activity of the pyruvate–isocitrate cycle is maintained by the supply of glutamate, which can be converted to αKG by glutamate dehydrogenase (GDH). The supply of glutamate can be achieved either through the activity of the malate–aspartate shuttle or by the reversible activity of GDH, which is regulated by leucine and its analogue 2-aminobicyclo-(2,2,1)-heptane-2-carboxylic acid (BCH). Recent findings show that the effect of glutamine plus leucine/BCH co-treatment to stimulate insulin secretion is explained, in part, by the isocitrate cycle catalysed by IDH1 and IDH2. Throughout the figure, metabolic enzymes are shown in yellow ovals, whereas mitochondrial organic acid transporters are shown in red ovals. GSSG, glutathione disulfide; OGC, 2-oxoglutarate carrier; PDH, pyruvate dehydrogenase; PC, pyruvate carboxylase.
